citalopram aldehyde:oxygen oxidoreductase
KEGG reaction R08349

[Equation]
Citalopram aldehyde + H2O + Oxygen <=> Citalopram propionic acid + Hydrogen peroxide

[Compounds]
H2O (C00001, H2O)
Oxygen (C00007, O2)
Hydrogen peroxide (C00027, H2O2)
Citalopram propionic acid (C16610, C18H14FNO3)
Citalopram aldehyde (C16612, C18H14FNO2)

[Substrate-product pairs]
Citalopram propionic acid / Citalopram aldehyde (RC00080)
Oxygen / Hydrogen peroxide (RC02755)

[Pathways]
Drug metabolism - cytochrome P450 (map00982)

[Enzymes]
aldehyde oxidase (EC 1.2.3.1)

[Orthologs]
aldehyde oxidase (AOX, K00157): human AOX1
